Organism: Edwardsiella tarda EIB202
Source: RegPrecise 3
Regulator type: Transcription factor
Regulation mode: repressor (activator)
Size: 6 genes in 3 operons
Method: comparative genomics reconstruction; positions are relative to the first gene's start codon

Regulated operons:
Operon nanE-nanK-yhcH
  Sites: GATGGAGTATTGCTCCATA at -70 (score 5.1); TATGGAGTTCAATTCTAAA at -40 (score 4.3)
  nanE (ETAE_0521): N-acetylmannosamine-6-phosphate 2-epimerase (EC 5.1.3.9)
  nanK (ETAE_0520): N-acetylmannosamine kinase (EC 2.7.1.60)
  yhcH (ETAE_0519): Uncharacterized protein yhcH
Operon nanM-nanC
  Sites: ATTGAAGTGTAACTCCAAA at -128 (score 5.2); AATGGAGCAATACTACAAC at -98 (score 4.5)
  nanM (ETAE_0932): Sialic acid-induced transmembrane protein YjhT(NanM), possible mutarotase
  nanC (ETAE_0931): N-acetylneuraminic acid outer membrane channel protein NanC
Operon nanA
  Site: AATGGAGCCAAACTCCATA at -61 (score 5)
  nanA (ETAE_0928): N-acetylneuraminate lyase (EC 4.1.3.3)

Regulon: SiaR regulon
Biological process: Sialic acid utilization
Effector: Glucosamine-6-phosphate
Regulator family: RpiR
Regulator locus tag: ETAE_0929
Regulog: SiaR - Enterobacteriales
